Riboflavin biosynthesis in Xylella fastidiosa (strain 9a5c)

Class: Cofactor biosynthesis

Sub-pathway: 5-amino-6-(D-ribitylamino)uracil from GTP
Step 1 of 4: GTP cyclohydrolase-2, gene ribA (XF_1992), UniProt Q9PBZ3, EC 3.5.4.25
  GTP + 4 H2O = 2,5-diamino-6-hydroxy-4-(5-phosphoribosylamino)-pyrimidine + formate + 2 phosphate + 3 H(+) [RHEA:23704]
  Cofactors: Zn(2+)

Sub-pathway: riboflavin from 2-hydroxy-3-oxobutyl phosphate and 5-amino-6-(D-ribitylamino)uracil
Step 1 of 2: 6,7-dimethyl-8-ribityllumazine synthase, gene ribH (XF_0954), UniProt Q9PES4, EC 2.5.1.78
  (2S)-2-hydroxy-3-oxobutyl phosphate + 5-amino-6-(D-ribitylamino)uracil = 6,7-dimethyl-8-(1-D-ribityl)lumazine + phosphate + 2 H2O + H(+) [RHEA:26152]
  Function: Catalyzes the formation of 6,7-dimethyl-8-ribityllumazine by condensation of 5-amino-6-(D-ribitylamino)uracil with 3,4-dihydroxy-2-butanone 4-phosphate. This is the penultimate step in the biosynthesis of riboflavin.
  Evidence for the pathway: by sequence model
